Reaction: NAD+ + Tetrahydrocorticosterone <-> NADH + H+ + 11beta,21-Dihydroxy-5beta-pregnane-3,20-dione (SABIO-RK)